MNXR196790: reaction in the MetaNetX namespace

Reaction: D-glucose (MNXM1364061) + delphinidin 3-O-(6"-O-malyl-beta-D-glucoside) (MNXM1368277) = Mirtillin (MNXM1368205) + 1-O-malyl-beta-D-glucose (MNXM147361)
Mass and charge balanced.
Compounds:
- D-glucose (MNXM1364061; chebi:4167), C6H12O6, charge 0, SMILES OC[C@H]1OC(O)[C@H](O)[C@@H](O)[C@@H]1O
- delphinidin 3-O-(6"-O-malyl-beta-D-glucoside) (MNXM1368277; seedM:cpd34295), C25H23O16, charge -1, SMILES O=C(C[C@@H](O)C(=O)[O-])OC[C@H]1O[C@@H](OC2=C(C3=CC(O)=C(O)C(O)=C3)OC3=CC(O)=CC(=O)C3=C2)[C@H](O)[C@@H](O)[C@@H]1O
- Mirtillin (MNXM1368205; seedM:cpd08920), C21H20O12, charge 0, SMILES O=C1C=C(O)C=C2OC(C3=CC(O)=C(O)C(O)=C3)=C(O[C@@H]3O[C@H](CO)[C@@H](O)[C@H](O)[C@H]3O)C=C12
- 1-O-malyl-beta-D-glucose (MNXM147361; metacycM:CPD-15286), C10H15O10, charge -1, SMILES O=C(C[C@H](O)C(=O)[O-])O[C@@H]1O[C@H](CO)[C@@H](O)[C@H](O)[C@H]1O

The same reaction in each source database:
- ModelSEED rxn46826: Mirtillin + 1-O-beta-D-malylglucose = D-Glucose + cpd34295
